beta-hydroxy simvastatin acid
Homo sapiens, Comparative Toxicogenomics Database, MeSH C483161

Beta-hydroxy simvastatin acid results in decreased expression of mRNA:
- AK1, AK4, CCL2, CCL3, CCL4, CCL5, CCR7, CDKN3, CISH, CREM, CXCL10, CXCL9, DIRAS2, DPP4, F3, GBP1, GBP2, GBP3, GBP4, GBP5, GEM, HLA-DQB1, ICAM3, IGFBP6, IL15RA, IL1RN, IL2RB, IRF1, LCK, LIF, LTB, MADD, MAP2K3, PPARD, PRKCH, RASGRP1, REL, RELA, RGS1, RGS20, RHOF, SH2D2A, SOCS1, STAT1, TIE1, TNFAIP6, TNFRSF9, TNFSF10, TNFSF14, TNFSF15, VCAM1 (PMID 18192240)

Beta-hydroxy simvastatin acid results in increased expression of mRNA:
- ARHGDIA, CMKLR1, FPR3, GPR155, GRB10, HMGCS1, KLF2, KLF3, KLF4, MT1F, MT1G, MT1L, MT2A, NR1D2, NRGN, PTX3, RHOB (PMID 18192240)
- FADS1 (PMID 17655842)

Beta-hydroxy simvastatin acid affects the expression of mRNA:
- AACS, DHCR7, EBP, FADS2, FDFT1, GDF15, HMGCR, LDLR, SQLE (PMID 18192240)

Beta-hydroxy simvastatin acid results in increased expression of protein:
- KLF2 (PMID 18192240)

Interactions in context:
- 25-hydroxycholesterol inhibits the reaction [beta-hydroxy simvastatin acid results in increased expression of FADS1 mRNA] (PMID 17655842)
- [beta-hydroxy simvastatin acid co-treated with ciglitazone] results in increased expression of FADS1 mRNA (PMID 17655842)
- beta-hydroxy simvastatin acid promotes the reaction [Fenofibrate results in increased expression of FADS1 mRNA] (PMID 17655842)
- Fenofibrate promotes the reaction [beta-hydroxy simvastatin acid results in increased expression of FADS1 mRNA] (PMID 17655842)
